1,4-dihydroxy-2-naphthoate biosynthesis in Geobacillus sp. (strain WCH70)

Class: Quinol/quinone metabolism

Sub-pathway: 1,4-dihydroxy-2-naphthoate from chorismate
Step 5 of 7: 2-succinylbenzoate--CoA ligase, gene menE (GWCH70_2796), UniProt C5D6U5, EC 6.2.1.26
  2-succinylbenzoate + ATP + CoA = 2-succinylbenzoyl-CoA + AMP + diphosphate [RHEA:17009]
  Function: Converts 2-succinylbenzoate (OSB) to 2-succinylbenzoyl-CoA (OSB-CoA).
  Evidence for the pathway: by sequence model
